dicyclohexyl phthalate
organism not stated, Comparative Toxicogenomics Database, MeSH C036042

Dicyclohexyl phthalate results in increased activity of protein:
- ESR1 (PMID 24994688)

Dicyclohexyl phthalate results in decreased activity of protein:
- ESR2 (PMID 24994688)
